A compound

Properties
- Formula: C6H3Cl3O
- Exact mass: 195.9249
- Mol weight: 197.44

Reactions
- this compound + FADH2 + Oxygen <=> 2,6-Dichloro-p-benzoquinone + FAD + H2O + Cl- (R05449, EC 1.14.14.173, 1.14.14.-)
- S-Adenosyl-L-methionine + this compound <=> S-Adenosyl-L-homocysteine + 2,4.6-Trichloroanisole (R05754, EC 2.1.1.136)
- this compound + FADH2 + Oxygen <=> 2-Chloro-6-hydroxy-1,4-benzoquinone + 2 Cl- + FAD (R13143, EC 1.14.14.173)

Pathways
- Chlorocyclohexane and chlorobenzene degradation (map00361)
- Microbial metabolism in diverse environments (map01120)

Name of this compound: 2,4,6-Trichlorophenol
KEGG compound C07098

Cross-references
- CAS: 88-06-2
- PubChem: 9309
- ChEBI: 28755
- PDB-CCD: T6C[PDBj]
- J-GLOBAL: J3.543B
